Ortholog: ech hydrogenase subunit A
KEGG ortholog K14086
Symbol: echA

[Functional classification]
* KEGG Orthology (KO) > Not Included in Pathway or Brite > Unclassified: metabolism > Energy metabolism

[References]
* Meuer J et al. Purification and catalytic properties of Ech hydrogenase from Methanosarcina barkeri. Eur J Biochem 265:325-35 (1999) PMID:10491189
